Organism: Thermococcus onnurineus (strain NA1)

Member: tRNA-guanine(15) transglycosylase, gene tgtA (TON_0617), UniProt B6YUR8, EC 2.4.2.48
  guanosine(15) in tRNA + 7-cyano-7-carbaguanine = 7-cyano-7-carbaguanosine(15) in tRNA + guanine [RHEA:43164]
  Cofactors: Zn(2+)
  Function: Exchanges the guanine residue with 7-cyano-7-deazaguanine (preQ0) at position 15 in the dihydrouridine loop (D-loop) of archaeal tRNAs.
  Evidence for the pathway: by sequence model

Pathway: archaeosine-tRNA biosynthesis (trna modification) in Thermococcus onnurineus (strain NA1).
